pseudomonic acid A biosynthetic gene cluster from Pseudomonas fluorescens (MIBiG BGC0000182)

Organism: Pseudomonas fluorescens (NCBI taxon 294)
Biosynthetic class: PKS, Iterative type I
Locus: AF318063.3. Evidence linking the locus to the compound: Knock-out studies; Gene expression correlated with compound production
Annotation: completeness complete, quality questionable.

Compounds
pseudomonic acid A: C26H44O9, 500.2985 Da; SMILES C[C@H](O)[C@H](C)[C@@H]1O[C@H]1C[C@H]1CO[C@@H](C\C(C)=C\C(=O)OCCCCCCCCC(O)=O)[C@H](O)[C@@H]1O; bioactivity: antibacterial; database ids npatlas:NPA06173, chemspider:393914

Genes, in cluster order
mupZ (AFD33556.1; 122 aa, + strand): MupZ
mupA (AAK28503.1; 369 aa, + strand): MupA. predicted role: other
mmpA (AAM12909.2; 2845 aa, + strand): MmpA. predicted role: biosynthetic; domain order PKS_KS(Trans-AT-KS) - PP-binding - PKS_KS(Trans-AT-KS) - Trans-AT_docking - PKS_KR - PP-binding - PKS_PP - PKS_KS(Trans-AT-KS) - Trans-AT_docking - ACP_beta - ACP_beta
mupB (AAM12910.1; 301 aa, + strand): MupB. predicted role: biosynthetic, additional
mmpB (AAM12911.1; 2076 aa, + strand): MmpB. predicted role: biosynthetic; domain order PKS_KS(Trans-AT-KS) - Trans-AT_docking - PKS_DH2 - PKS_KR - ACP - PP-binding - PP-binding
mmpC (AAM12912.1; 1110 aa, + strand): MmpC. predicted role: biosynthetic; domain order PKS_AT - PKS_AT
mmpD (AAM12913.2; 6522 aa, + strand): MmpD. predicted role: biosynthetic; domain order PKS_KS(Trans-AT-KS) - PKS_DHt - PKS_DH2 - PKS_KR - cMT - ACP - PKS_KS(Trans-AT-KS) - Trans-AT_docking - PKS_DH2 - PKS_KR - PKS_PP - PKS_KS(Trans-AT-KS) - Trans-AT_docking - PKS_DH2 - PKS_KR - cMT - ACP - PKS_KS(Trans-AT-KS) - Trans-AT_docking - PKS_KR - PKS_PP
mupC (AAM12914.1; 431 aa, + strand): MupC. predicted role: biosynthetic, additional
macpA (AAM12915.1; 101 aa, + strand): MacpA. predicted role: biosynthetic, additional; domain order PP-binding
mupD (AAM12916.1; 247 aa, + strand): MupD. predicted role: biosynthetic, additional; domain order PKS_KR
mupE (AAM12917.1; 340 aa, + strand): MupE. predicted role: biosynthetic, additional; domain order PKS_ER
macpB (AAM12918.1; 83 aa, + strand): MacpB. predicted role: biosynthetic, additional; domains PP-binding
mupF (AAM12919.1; 336 aa, - strand): MupF. predicted role: biosynthetic, additional; domain order NAD_binding_4
macpC (AAM12920.1; 78 aa, + strand): MacpC. predicted role: biosynthetic, additional; domain order PP-binding
mupG (AAM12921.1; 412 aa, + strand): MupG. predicted role: biosynthetic; domain order PKS_KS(Enediyne-KS)
mupH (AAM12922.1; 421 aa, + strand): MupH. predicted role: biosynthetic, additional
mupJ (AAM12923.1; 255 aa, + strand): MupJ. predicted role: biosynthetic, additional; domain order ECH
mupK (AAM12924.1; 247 aa, + strand): MupK. predicted role: biosynthetic, additional; domain order ECH
mmpE (AAM12925.2; 1191 aa, + strand): MmpE. predicted role: biosynthetic; domain order PKS_KS(Trans-AT-KS) - PKS_DHt - ACP
mupL (AAM12926.1; 312 aa, + strand): MupL. predicted role: biosynthetic, additional; domains Abhydrolase_6, PF00561
mupM (AAM12927.2; 1030 aa, + strand): MupM
mupN (AAM12928.2; 283 aa, + strand): MupN. predicted role: biosynthetic, additional; domain order ACPS
mupO (AAM12929.2; 454 aa, + strand): MupO. predicted role: biosynthetic, additional; domains p450
mupP (AAM12930.2; 309 aa, + strand): MupP
mupQ (AAM12931.1; 451 aa, + strand): MupQ. predicted role: biosynthetic, additional; domain order AMP-binding
mupS (AAM12932.1; 257 aa, + strand): MupS. predicted role: biosynthetic, additional; domain order PKS_KR
macpD (AAM12933.1; 106 aa, + strand): MacpD. predicted role: biosynthetic, additional; domain order PP-binding
mmpF (AAM12934.1; 745 aa, + strand): MmpF. predicted role: biosynthetic; domain order PKS_KS(Trans-AT-KS)
macpE (AAM12935.1; 80 aa, + strand): MacpE
mupT (AAM12936.1; 116 aa, + strand): MupT
mupU (AAM12937.1; 525 aa, + strand): MupU. predicted role: biosynthetic, additional; domain order AMP-binding
mupV (AAM12938.1; 662 aa, + strand): MupV. predicted role: biosynthetic, additional; domain order NAD_binding_4
mupW (AAM12939.1; 463 aa, + strand): MupW
mupR (AAK28504.1; 234 aa, + strand): MupR. predicted role: regulatory
mupX (AAM12940.1; 512 aa, + strand): MupX. predicted role: biosynthetic, additional
mupI (AAK28505.1; 191 aa, - strand): MupI. predicted role: biosynthetic; domains Autoind_synth

Assembly line
Module 1 on mmpD (PKS trans at): ketosynthase - dehydratase - dehydratase - ketoreductase - methyltransferase - ACP
Module 2 on mmpD (PKS trans at): ketosynthase - dehydratase - ketoreductase - ACP
Module 3 on mmpD (PKS trans at): ketosynthase - dehydratase - ketoreductase - methyltransferase - ACP
Module 4 on mmpD (PKS trans at): ketosynthase - ketoreductase - ACP
Module 5 on mmpA (PKS trans at): ketosynthase - ACP
Module 6 on mmpA (PKS trans at): ketosynthase - ketoreductase - ACP
Module 7 on mmpA (PKS trans at): ketosynthase - ACP - ACP
Module 8 on mmpB (PKS trans at): ketosynthase - dehydratase - ketoreductase - ACP - ACP - ACP. iterative

References: PMID 11495990, PMID 12770824, PMID 15583005, PMID 15726184, PMID 16039529, PMID 17383964, PMID 17713071, PMID 20013982, PMID 21318358, PMID 24625190